Relations of Homo sapiens LINC01119 in Comparative Toxicogenomics Database, through Pathway Commons

LINC01119 is affected by Aflatoxin B2 alpha [PMID 30157460]; aflatoxin B1 [PMID 30157460]; aristolochic acid A [PMID 33212167]; benzo[a]pyrene [PMID 27901495, 30157460]; benzo[e]pyrene [PMID 30157460]; boron nitride [PMID 30644070]; doxorubicin [PMID 29803840]; methapyrilene [PMID 30157460]; sodium arsenite [PMID 34032870]; tungsten molecular entity [PMID 28666766]; valproic acid [PMID 29154799].